NADH to cytochrome bo oxidase electron transfer II (MetaCyc pathway; reactions matched in BKMS-react)

- NADH:ubiquinone reductase (H+-translocating) (EC 7.1.1.2) [Homo sapiens NDUFS1, NDUFS2, NDUFS3, NDUFS7, NDUFS8, NDUFV1, NDUFV2, MT-ND1, MT-ND2, MT-ND3, MT-ND4L, MT-ND4; Mus musculus Ndufs1, Ndufs2, Ndufs3, Ndufs7, Ndufs8, Ndufv1, Ndufv2, Mtnd1, mt-Nd2, mt-Nd3, Mtnd4l, Mtnd4; Arabidopsis thaliana At1g79010, At1g16700, EMB1467, NAD7, NAD9, At5g11770, At5g08530, At4g02580, ND1, ND2, ND3, ND4L; Bacillus subtilis subsp. subtilis str. 168 ahpF]; NADH:ubiquinone reductase (Na+-transporting) (EC 7.2.1.1); NADPH dehydrogenase (quinone) (EC 1.6.5.10) [Homo sapiens CBR3, CBR4; Mus musculus Cbr3, Cbr4; Escherichia coli K-12 mdaB, nfsA]; NADH dehydrogenase (quinone) (EC 1.6.5.11); NAD(P)H dehydrogenase (quinone) (EC 1.6.5.2) [Homo sapiens NQO1; Mus musculus Nqo1; Escherichia coli K-12 chrR, kefF, kefG, nfsB, wrbA, qorB; Arabidopsis thaliana FQR1, At4g27270, At4g36750, At5g58800, NQR]; NADH:quinone reductase (non-electrogenic) (EC 1.6.5.9) [Saccharomyces cerevisiae S288C NDE1, NDE2, NDI1; Escherichia coli K-12 ndh; Arabidopsis thaliana NDA1, NDA2, NDB1, NDB2, NDB3, NDB4, NDC1]; NADH dehydrogenase (EC 1.6.99.3); dihydrolipoyl dehydrogenase (EC 1.8.1.4) [Homo sapiens DLD; Mus musculus Dld; Saccharomyces cerevisiae S288C LPD1; Escherichia coli K-12 lpdA; Arabidopsis thaliana LPD1, LPD2; Bacillus subtilis subsp. subtilis str. 168 pdhD, bfmBC, acoL]; alcohol dehydrogenase (EC 1.1.1.1) [Homo sapiens ADH1A, ADH1B, ADH1C, ADH6, ADH7, ADH5; Mus musculus Adh1, Adh7, Adh5; Saccharomyces cerevisiae S288C ADH1, ADH2, ADH3, ADH4, ADH5, SFA1; Escherichia coli K-12 yiaY, adhE, adhP, eutG, frmA; Arabidopsis thaliana ADH1, At1g22430, At1g22440, At1g32780, At1g64710, At4g22110, At5g24760, At5g42250, ADH2]: NADH + ubiquinone + 6 H+[side 1] = NAD+ + ubiquinol + 7 H+[side 2]
   note: natural substrates, multi-step reaction
   ids: KEGG R02163; MetaCyc NADH-DEHYDROG-A-RXN,RXN0-5330; SABIO-RK 11397,566; BRENDA BR36921,BS377313
- ubiquinol oxidase (non-electrogenic) (EC 1.10.3.11) [Arabidopsis thaliana AOX1A, AOX1B, AOX1C, AOX2, AOX3, AOX4];  (EC 1.11.1); peroxidase (EC 1.11.1.7) [Homo sapiens EPX, LPO; Mus musculus Epx, Lpo; Arabidopsis thaliana PER10, PER11, PER12, PER13, PER14, PER15, PER16, PER17, PER18, PER19, PER1, PER20]; ubiquinol oxidase (H+-transporting) (EC 7.1.1.3) [Escherichia coli K-12 appB, appC, cyoB]; menaquinol oxidase (H+-transporting) (EC 7.1.1.5); quinol oxidase (electrogenic, proton-motive force generating) (EC 7.1.1.7) [Escherichia coli K-12 cydA, cydB, cydX; Bacillus subtilis subsp. subtilis str. 168 cydA, cydB]: 2 ubiquinol + O2 + n H+[side 1] = 2 ubiquinone + 2 H2O + n H+[side 2]
   note: natural substrates
   ids: MetaCyc RXN-19778,RXN-21817,RXN-6883,RXN0-5266,RXN0-5268; BRENDA BR49581,BS424473,BS442059
Gene names in square brackets are Swiss-Prot proteins with that EC number.